Reaction: GDP-L-fucose + N-Acetyllactosamine <-> GDP + L-Fucosyl-beta-D-galactosyl-1,4-N-acetyl-D-glucosamine (SABIO-RK)

Homo sapiens: Hexosyltransferases (EC 2.4.1).
  GDP-L-fucose + N-Acetyllactosamine => GDP + L-Fucosyl-beta-D-galactosyl-1,4-N-acetyl-D-glucosamine; rate law Michaelis-Menten; pH 7, 37 °C; concentration(GDP-L-fucose) 0.00015 M, concentration(unknown compound) 40 to 60 mg/ml, Vmax 5e-12 mol s^-1 g^-1, Km(N-Acetyllactosamine) 0.0075 M, concentration(N-Acetyllactosamine) 0 to 0.007 M
Sus scrofa: Hexosyltransferases (EC 2.4.1). Source: Pork liver guanosine diphosphate-L-fucose glycoprotein fucosyltransferases (PMID 4328244).
  GDP-L-fucose + N-Acetyllactosamine => GDP + L-Fucosyl-beta-D-galactosyl-1,4-N-acetyl-D-glucosamine; tissue liver; activated by GTP; cofactor Mg2+; rate law Michaelis-Menten; pH 8, 37 °C; concentration(Mg2+) 0.04 M, concentration(N-Acetyllactosamine) 0 to 0.0044 M, concentration(GDP-L-fucose) 0.00024 M, concentration(GTP) 0.0025 M, Km(N-Acetyllactosamine) 0.0031 M, concentration(unknown compound) 4 to 6 mg/ml